Curated chemical-gene interactions, Comparative Toxicogenomics Database
Organism: Rattus norvegicus

The compound binds to protein:
- Malt1 (PMID 39089415)

Interactions in context:
- the compound inhibits the reaction [Doxorubicin results in increased activity of CASP3 protein] (PMID 39089415)
- MALT1 protein inhibits the reaction [the compound inhibits the reaction [Doxorubicin results in decreased expression of NFE2L2 protein]] (PMID 39089415)
- MALT1 protein inhibits the reaction [the compound inhibits the reaction [Doxorubicin results in increased ubiquitination of NFE2L2 protein]] (PMID 39089415)
- the compound inhibits the reaction [Doxorubicin promotes the reaction [MALT1 protein binds to NFE2L2 protein]] (PMID 39089415)
- the compound inhibits the reaction [Doxorubicin results in increased expression of MALT1 protein] (PMID 39089415)
- the compound inhibits the reaction [Doxorubicin results in decreased expression of NFE2L2 protein] (PMID 39089415)
- the compound inhibits the reaction [Doxorubicin results in increased ubiquitination of NFE2L2 protein] (PMID 39089415)

Effects on cell and tissue processes:
- the compound inhibits the reaction [Doxorubicin results in increased apoptotic process], in Myocytes, Cardiac, Cell Line (PMID 39089415)
- the compound inhibits the reaction [[Doxorubicin affects ATP metabolic process] which results in decreased abundance of Adenosine Triphosphate], in Myocytes, Cardiac, Cell Line (PMID 39089415)
- MALT1 protein inhibits the reaction [the compound inhibits the reaction [[Doxorubicin results in increased detection of oxidative stress] which results in decreased abundance of Glutathione]], in Myocytes, Cardiac, Cell Line (PMID 39089415)
- MALT1 protein inhibits the reaction [the compound inhibits the reaction [[Doxorubicin results in increased detection of oxidative stress] which results in increased abundance of Hydrogen Peroxide]], in Myocytes, Cardiac, Cell Line (PMID 39089415)
- MALT1 protein inhibits the reaction [the compound inhibits the reaction [[Doxorubicin results in increased detection of oxidative stress] which results in increased abundance of Malondialdehyde]], in Myocytes, Cardiac, Cell Line (PMID 39089415)
- MALT1 protein inhibits the reaction [the compound inhibits the reaction [[Doxorubicin results in increased detection of oxidative stress] which results in increased abundance of Reactive Oxygen Species]], in Myocytes, Cardiac, Cell Line (PMID 39089415)
- the compound inhibits the reaction [[Doxorubicin results in increased detection of oxidative stress] which results in decreased abundance of Glutathione], in Myocytes, Cardiac, Cell Line (PMID 39089415)
- the compound inhibits the reaction [[Doxorubicin results in increased detection of oxidative stress] which results in increased abundance of Hydrogen Peroxide], in Myocytes, Cardiac, Cell Line (PMID 39089415)
- the compound inhibits the reaction [[Doxorubicin results in increased detection of oxidative stress] which results in increased abundance of Malondialdehyde], in Myocytes, Cardiac, Cell Line (PMID 39089415)
- the compound inhibits the reaction [[Doxorubicin results in increased detection of oxidative stress] which results in increased abundance of Reactive Oxygen Species], in Myocytes, Cardiac, Cell Line (PMID 39089415)
- MALT1 protein inhibits the reaction [the compound inhibits the reaction [Doxorubicin results in decreased glutathione peroxidase activity]], in Myocytes, Cardiac, Cell Line (PMID 39089415)
- the compound inhibits the reaction [Doxorubicin results in decreased glutathione peroxidase activity], in Myocytes, Cardiac, Cell Line (PMID 39089415)
- the compound inhibits the reaction [Doxorubicin results in increased lactate dehydrogenase activity], in Myocytes, Cardiac, Cell Line, Extracellular Fluid (PMID 39089415)
- the compound inhibits the reaction [[Doxorubicin affects regulation of mitochondrial membrane potential] which results in increased mitochondrial depolarization], in Myocytes, Cardiac, Cell Line, Mitochondria (PMID 39089415)
- the compound inhibits the reaction [Doxorubicin results in increased mitochondrial depolarization], in Myocytes, Cardiac, Cell Line, Mitochondria (PMID 39089415)
- MALT1 protein inhibits the reaction [the compound inhibits the reaction [[Doxorubicin results in increased protein K48-linked ubiquitination] which results in increased ubiquitination of NFE2L2 protein]], in Myocytes, Cardiac, Cell Line (PMID 39089415)
- the compound inhibits the reaction [[Doxorubicin results in increased protein K48-linked ubiquitination] which results in increased ubiquitination of NFE2L2 protein], in Myocytes, Cardiac, Cell Line (PMID 39089415)
- the compound inhibits the reaction [Doxorubicin affects regulation of mitochondrial membrane potential], in Myocytes, Cardiac, Cell Line, Mitochondria (PMID 39089415)
- MALT1 protein inhibits the reaction [the compound inhibits the reaction [Doxorubicin results in decreased superoxide dismutase activity]], in Myocytes, Cardiac, Cell Line (PMID 39089415)
- the compound inhibits the reaction [Doxorubicin results in decreased superoxide dismutase activity], in Myocytes, Cardiac, Cell Line (PMID 39089415)

Compound: Micafungin (MeSH D000077551)
